ZNF703 (Homo sapiens): relations recorded in Comparative Toxicogenomics Database
Gene-to-gene relations here were derived automatically, often by joining two papers through a shared chemical. They need not mean that one gene acts on the other.

ZNF703 has its expression controlled by NOG [PMID 27188386]; TGFB1 [PMID 30165855].
ZNF703 has its state changed by OGA.
ZNF703 is affected by 17beta-estradiol [PMID 16474171, 30165855, 32387340, 32622090]; CGP 52608 [PMID 28238834]; Enterolactone [PMID 19167446]; FR900359 [PMID 37730182]; Lactic Acid [PMID 30851411]; Licochalcone B [PMID 33647349]; N(alpha)-methyl-L-tryptophan [PMID 31054353]; Resveratrol [PMID 19167446]; afimoxifene [PMID 21233418]; all-trans-retinoic acid [PMID 14757516, 18230668, 20488242, 20530235, 21934132]; amiodarone [PMID 19774075]; aristolochic acid A [PMID 33212167]; benzo[a]pyrene [PMID 27901495]; bisphenol A [PMID 16474171, 32387340]; cadmium atom [PMID 35301059]; cisplatin [PMID 27392435]; coumestrol [PMID 19167446]; diazinon [PMID 22964155]; dicrotophos [PMID 28302478]; dorsomorphin [PMID 27188386]; doxorubicin [PMID 29803840]; enzyme inhibitor [PMID 23301498]; estrogen [PMID 21233418]; genistein [PMID 16474171]; leflunomide [PMID 28988120].
ZNF703 is affected by niclosamide [PMID 36318118]; ozone [PMID 35430440]; paracetamol [PMID 29067470]; permethrin [PMID 37047231]; phenylmercury acetate [PMID 26272509, 27188386]; polychlorobiphenyl [PMID 16474171]; prothioconazole [PMID 35048155]; sodium arsenite [PMID 34032870]; sunitinib [PMID 31533062]; trichostatin A [PMID 26272509, 27188386]; urethane [PMID 28818685]; valproic acid [PMID 29154799]; vorinostat [PMID 26272509, 27188386].
ZNF703 is in a complex with RORA.